Left side:
- (2E,4Z,7Z,10Z,13Z,16Z)-docosahexaenoyl-CoA [(2E,4Z,7Z,10Z,13Z,16Z)-docosahexaenoyl-CoA(4−)]: CHEBI:233775; formula C43H62N7O17P3S, charge -4; SMILES CCCCC/C=C\C/C=C\C/C=C\C/C=C\C/C=C\C=C\C(=O)SCCNC(=O)CCNC(=O)[C@H](O)C(C)(C)COP(=O)([O-])OP(=O)([O-])OC[C@H]1O[C@@H](n2cnc3c(N)ncnc32)[C@H](O)[C@@H]1OP(=O)([O-])[O-]
- NADPH [NADPH(4−)]: CHEBI:57783; formula C21H26N7O17P3, charge -4; SMILES NC(=O)C1=CN([C@@H]2O[C@H](COP(=O)([O-])OP(=O)([O-])OC[C@H]3O[C@@H](n4cnc5c(N)ncnc54)[C@H](OP(=O)([O-])[O-])[C@@H]3O)[C@@H](O)[C@H]2O)C=CC1
- H(+) [hydron]: CHEBI:15378; formula H, charge 1; SMILES [H+]
Right side:
- (3E,7Z,10Z,13Z,16Z)-docosapentaenoyl-CoA [(3E,7Z,10Z,13Z,16Z)-docosapentaenoyl-CoA(4−)]: CHEBI:233776; formula C43H64N7O17P3S, charge -4; SMILES CCCCC/C=C\C/C=C\C/C=C\C/C=C\CC/C=C/CC(=O)SCCNC(=O)CCNC(=O)[C@H](O)C(C)(C)COP(=O)([O-])OP(=O)([O-])OC[C@H]1O[C@@H](n2cnc3c(N)ncnc32)[C@H](O)[C@@H]1OP(=O)([O-])[O-]
- NADP(+) [NADP(3−)]: CHEBI:58349; formula C21H25N7O17P3, charge -3; SMILES NC(=O)c1ccc[n+]([C@@H]2O[C@H](COP(=O)([O-])OP(=O)([O-])OC[C@H]3O[C@@H](n4cnc5c(N)ncnc54)[C@H](OP(=O)([O-])[O-])[C@@H]3O)[C@@H](O)[C@H]2O)c1
Reaction SMILES (left to right): CCCCC/C=C\C/C=C\C/C=C\C/C=C\C/C=C\C=C\C(=O)SCCNC(=O)CCNC(=O)[C@H](O)C(C)(C)COP(=O)([O-])OP(=O)([O-])OC[C@H]1O[C@@H](N2C=NC3=C2N=CN=C3N)[C@H](O)[C@@H]1OP(=O)([O-])[O-].NC(=O)C1=CN([C@@H]2O[C@H](COP(=O)([O-])OP(=O)([O-])OC[C@H]3O[C@@H](N4C=NC5=C4N=CN=C5N)[C@H](OP(=O)([O-])[O-])[C@@H]3O)[C@@H](O)[C@H]2O)C=CC1.[H+]>>CCCCC/C=C\C/C=C\C/C=C\C/C=C\CC/C=C/CC(=O)SCCNC(=O)CCNC(=O)[C@H](O)C(C)(C)COP(=O)([O-])OP(=O)([O-])OC[C@H]1O[C@@H](N2C=NC3=C2N=CN=C3N)[C@H](O)[C@@H]1OP(=O)([O-])[O-].NC(=O)C1=CC=C[N+]([C@@H]2O[C@H](COP(=O)([O-])OP(=O)([O-])OC[C@H]3O[C@@H](N4C=NC5=C4N=CN=C5N)[C@H](OP(=O)([O-])[O-])[C@@H]3O)[C@@H](O)[C@H]2O)=C1
Status: preliminary, chemically balanced.

Literature: PMID:10760462, PMID:35951481

These participants make up RHEA:84763: (2E,4Z,7Z,10Z,13Z,16Z)-docosahexaenoyl-CoA + NADPH + H(+) = (3E,7Z,10Z,13Z,16Z)-docosapentaenoyl-CoA + NADP(+)
Comment: Inferred from experimental evidence in parent RHEA:61892.
Specific form of: a (2E,4Z)-dienoyl-CoA + NADPH + H(+) = a 4,5-saturated-(3E)-enoyl-CoA + NADP(+) (RHEA:61892)
